Relations of Homo sapiens dTTP(4-) in Recon X, through Pathway Commons
Pathway Commons derived these pairs by rule from the database's reactions. Any PMIDs belong to those reactions, and may not test the pair.

dTTP(4-) is produced from dATP(4-) [PMID 3026468]; dTDP(3-) [PMID 1320895, 1851158, 3026468, 6097526, 6297538, 7050910 and 9 more]; phosphoenolpyruvate [PMID 8967971, 10585400].
dTTP(4-) is used to produce ATP(4-) [PMID 1851158, 7050910, 9099850, 9488696, 10799505, 11277919 and 3 more]; dATP(4-) [PMID 3026468]; dTDP(3-) [PMID 1320895, 1851158, 3026468, 6097526, 6297538, 7050910 and 12 more]; dTDP-alpha-D-glucose(2-); phosphoenolpyruvate [PMID 8967971, 10585400].
dTTP(4-) reacts with ADP [PMID 7050910, 9099850]; alpha-D-glucose 1-phosphate(2-); dADP(3-) [PMID 3026468]; pyruvate [PMID 8967971, 10585400].